Transferred to 1.7.1.3
EC 1.6.6.3
Class: Oxidoreductases > Acting on NADH or NADPH > With a nitrogenous group as acceptor

[Comment]
Transferred entry: nitrate reductase (NADPH). Now EC 1.7.1.3, nitrate reductase (NADPH)

[History]
EC 1.6.6.3 created 1961, deleted 2002
